Artemisinins
Gallus gallus, Comparative Toxicogenomics Database, MeSH D037621

Effects on cell and tissue processes:
- Artemisinins analog results in increased negative regulation of angiogenesis, in Ovum, Chorioallantoic Membrane (PMID 35917945)
